Organism: Candida auris B8441
Source: YEASTRACT+
Targets: 1 genes: 0 with DNA binding evidence, 1 with expression evidence, 0 with both
Sign: positive means that the factor raises the gene's expression

RT-PCR – WT vs TF mutant (indirect evidence; PMID 32398311). Strain B8441. Condition: RPMI growth, 30.C. Genes positively regulated (1):
TAC1b

Regulon: CDR1 regulon
Systematic name: B9J08_000164
